Type: protein
Organism: Homo sapiens

Curated causal relations that act on it:
HOXA10 (Homeobox protein Hox-A10) increases the expression of [this protein] by transcriptional regulation (indirect).
  Evidence (PMID 15494461; Homo sapiens): EMSA demonstrated HOXA10-Pbx2 binding as a heterodimer to an enhancer of the [this protein] gene, a known target of HOXA10 regulation.

PBX2 (Pre-B-cell leukemia transcription factor 2) increases the expression of [this protein] by transcriptional regulation (indirect).
  Evidence (PMID 15494461; Homo sapiens): EMSA demonstrated HOXA10-Pbx2 binding as a heterodimer to an enhancer of the [this protein] gene, a known target of HOXA10 regulation.

Regulated entity: EMX2
Identifier: Q04743
Protein name: Homeobox protein EMX2